Possible Homo sapiens genes, matched automatically to the figure's text: IFNLR1, IFNAR1, IFNGR1, IFNAR2, JAK1, TYK2, IFNGR2, JAK2, STAT2, STAT1, IRF2, IRF5, IRF8, IRF7

Caption: Interferon (IFN)-dependent IFN stimulated gene (ISG) transcription through the Janus kinase-signal transducer and activator of transcription (JAK-STAT) signaling. By binding to the IFN-α receptor (IFNAR) or IFN-λ receptor (IFNLR), type I/III IFNs activate the JAK-STAT pathway leading to the formation of IFN-stimulated gene factor 3 (ISGF3) and gamma-IFN activation factor (GAF) complexes. The ligation between IFN-γ and IFN-γ receptor (IFNGR) also activate the GAF complex. ISGF3 and GAF complexes then translocate into the nucleus mediated by importins and recruit additional coactivators, such as CREB binding protein (CBP)/p300 on the IFN-stimulated response element (ISRE)- or gamma IFN activated sequence (GAS)-containing promoters to stimulate expression of a distinct group of ISGs. Eventually, a set of ISGs are produced and amplify the IFN response. IFN-induced suppressor of cytokine signaling (SOCS) proteins inhibit JAK-STAT signaling by binding to phosphorylated tyrosine residues on either JAK1 or tyrosine kinase 2 (TYK2).
Paper: The Molecular Basis of Viral Inhibition of IRF- and STAT-Dependent Immune Responses. Hao-Sen Chiang, et al. Front Immunol. 2018;9:3086. PMC6332930, F2
Pathway figure: Interferon (IFN)-dependent IFN stimulated gene (ISG) transcription through the Janus kinase-signal transducer and activator of transcription (JAK-STAT) signaling
